Type: protein
Organism: Homo sapiens

Targets:
[this protein] up-regulates PTEN by phosphorylation. PMID 15951562
[this protein] down-regulates the activity of SLC9A3 by phosphorylation. PMID 16159897

Regulator: MAST2
Identifier: Q6P0Q8
Protein name: Microtubule-associated serine/threonine-protein kinase 2